ModelSEED biochemistry: compounds

(GlcA)1(GlcNAc)1 (cpd21650): KEGG G02632; reaction: H2O + (GlcA)1(GlcNAc)1(S)1 <=> Sulfate + (GlcA)1(GlcNAc)1 (rxn39873)
nLc4 (cpd21651): KEGG G02952; reaction: H2O + 3'-LM1-NeuGc <=> Ceramide + nLc4 (rxn39680)
(Glc)1(Xyl)1(Ser)1 (cpd21652): KEGG G03532; reaction: UDP-xylose + (Glc)1(Ser)1 <=> UDP + (Glc)1(Xyl)1(Ser)1 (rxn39935)
(Gal)2(GalNAc)3(Neu5Ac)2(Neu5Gc)1(Ser/Thr)1 (cpd21653): KEGG G04135; reaction: CMP-N-acetylneuraminate + (Gal)2(GalNAc)3(Neu5Ac)1(Neu5Gc)1(Ser/Thr)1 <=> CMP + (Gal)2(GalNAc)3(Neu5Ac)2(Neu5Gc)1(Ser/Thr)1 (rxn39678)
(Gal)2(GalNAc)3(Neu5Gc)1(Ser/Thr)1 (cpd21656): KEGG G04854; reaction: CMP-N-acetylneuraminate + (Gal)2(GalNAc)3(Neu5Gc)1(Ser/Thr)1 <=> CMP + (Gal)2(GalNAc)3(Neu5Ac)1(Neu5Gc)1(Ser/Thr)1 (rxn39677)
(Gal)1(GlcNAc)1(LFuc)1(Neu5Ac)1(Ser/Thr)1 (cpd21658): KEGG G05914; reaction: CMP-N-acetylneuraminate + (Gal)1(GlcNAc)1(LFuc)1(Ser/Thr)1 <=> CMP + (Gal)1(GlcNAc)1(LFuc)1(Neu5Ac)1(Ser/Thr)1 (rxn39938)
(Gal)2(GalNAc)1(GlcNAc)3 (cpd21659): KEGG G06302; reaction: 2 UDP-N-acetylglucosamine + (Gal)2(GalNAc)1(GlcNAc)1 <=> 2 UDP + (Gal)2(GalNAc)1(GlcNAc)3 (rxn39790)
(GlcNAc)1(Man)4 (cpd21661): KEGG G07376; reaction: UDP-N-acetylglucosamine + (Man)4 <=> UDP + (GlcNAc)1(Man)4 (rxn39587)
(Fru)1(*)2 (cpd21664): KEGG G10497; reaction: Sucrose <=> D-Glucose + (Fru)1(*)2 (rxn39597)
(Fru)1(*)2 (cpd21665): KEGG G10499; reaction: D-Glucose + (Fru)1(*)2 <=> Sucrose (rxn39601)
(Gal)1(LFuc)1(Me)1 (cpd21668): KEGG G10523; reaction: H2O + (Gal)1(LFuc)1(Me)1 <=> L-Fucose + Methyl beta-D-galactoside (rxn39609)
(Gal)2(S)1(Cer)1 (cpd21669): KEGG G10524; reaction: 3-phosphoadenylylsulfate + Ga2-Cer <=> Adenosine 3-5-bisphosphate + (Gal)2(S)1(Cer)1 (rxn39610)
(GlcA)1(GlcN)1(S)2 (cpd21671): KEGG G10530; reaction: H2O + (GlcA)1(GlcN)1(S)2 <=> Glucuronate + N2,6-Disulfo-D-glucosamine (rxn39618)
(Fru)1(*)2 (cpd21674): KEGG G10535; reaction: H2O + (Fru)1(*)2 <=> D-Fructose (rxn39652)
(Man)1(*)2 (cpd21675): KEGG G10540; reaction: H2O + (Man)1(*)2 <=> D-Mannose + (Man)1(*)2 (rxn39621)
(Man)1(*)2 (cpd21676): KEGG G10541; reaction: H2O + (Man)1(*)2 <=> D-Mannose + (Man)1(*)2 (rxn39622)
(Glc)1(*)1(Cer)1 (cpd21678): KEGG G10544; reaction: H2O + (Glc)1(*)1(Cer)1 <=> Ceramide + Dextrin (rxn39625)
(GlcNAc)1(MurNAc)1(D-Ala-D-Ala-Lys-D-Glu-Ala)1(PP-Und)1 (cpd21679): KEGG G10550; reaction: UDP-N-acetylglucosamine + (MurNAc)1(D-Ala-D-Ala-Lys-D-Glu-Ala)1(PP-Und)1 <=> UDP + (GlcNAc)1(MurNAc)1(D-Ala-D-Ala-Lys-D-Glu-Ala)1(PP-Und)1 (rxn39633)
(MurNAc)1(D-Ala-D-Ala-Lys-D-Glu-Ala)1(PP-Und)1 (cpd21680): KEGG G10551; reaction: UDP-N-acetylglucosamine + (MurNAc)1(D-Ala-D-Ala-Lys-D-Glu-Ala)1(PP-Und)1 <=> UDP + (GlcNAc)1(MurNAc)1(D-Ala-D-Ala-Lys-D-Glu-Ala)1(PP-Und)1 (rxn39633)
(MurNAc)1(D-Ala-D-Ala-Lys-gamma-D-Glu-Ala)1(PP-Und)1 (cpd21681): KEGG G10552; reaction: UDP-N-acetylglucosamine + (MurNAc)1(D-Ala-D-Ala-Lys-gamma-D-Glu-Ala)1(PP-Und)1 <=> UDP + (GlcNAc)1(MurNAc)1(D-Ala-D-Ala-Lys-gamma-D-Glu-Ala)1(PP-Und)1 (rxn39634)
(GlcNAc)1(MurNAc)1(*)1(D-Ala-D-Ala-Lys-gamma-D-Glu-Ala)1(PP-Und)1 (cpd21683): KEGG G10554; reaction: (GlcNAc)1(MurNAc)1(D-Ala-D-Ala-Lys-gamma-D-Glu-Ala)1(PP-Und)1 <=> Bactoprenyl diphosphate + (GlcNAc)1(MurNAc)1(*)1(D-Ala-D-Ala-Lys-gamma-D-Glu-Ala)1(PP-Und)1 (rxn39637)
(MurNAc)1(D-Ala-D-Ala-A2pm-gamma-D-Glu-Ala)1(PP-Und)1 (cpd21685): KEGG G10556; reaction: UDP-N-acetylglucosamine + (MurNAc)1(D-Ala-D-Ala-A2pm-gamma-D-Glu-Ala)1(PP-Und)1 <=> UDP + (GlcNAc)1(MurNAc)1(D-Ala-D-Ala-A2pm-gamma-D-Glu-Ala)1(PP-Und)1 (rxn31498)
(GlcNAc)1(MurNAc)1(*)1(D-Ala-D-Ala-A2pm-gamma-D-Glu-Ala)1(PP-Und)1 (cpd21686): KEGG G10557; reaction: (GlcNAc)1(MurNAc)1(D-Ala-D-Ala-A2pm-gamma-D-Glu-Ala)1(PP-Und)1 <=> Bactoprenyl diphosphate + (GlcNAc)1(MurNAc)1(*)1(D-Ala-D-Ala-A2pm-gamma-D-Glu-Ala)1(PP-Und)1 (rxn39636)
(Glc)1(Rib-ol)1(*)2(P)1 (cpd21688): KEGG G10559; reaction: UDP-glucose + (Rib-ol)1(*)2(P)1 <=> UDP + (Glc)1(Rib-ol)1(*)2(P)1 (rxn39638)
(GlcNAc)1(Rib-ol)1(*)2(P)1 (cpd21689): KEGG G10560; reaction: UDP-N-acetylglucosamine + (Rib-ol)1(*)2(P)1 <=> UDP + (GlcNAc)1(Rib-ol)1(*)2(P)1 (rxn39639)
(4dGlc)1(GlcNAc)1 (cpd21692): KEGG G10588; reaction: Hyaluronate <=> (4dGlc)1(GlcNAc)1 (rxn39669)
(Glc)3(*)1 (cpd21693): KEGG G10589; reaction: 2 Amylose <=> (Glc)3(*)1 (rxn39670)
(Gal)1(GalNAc)1 (cpd21700): KEGG G10607; reaction: H2O + D-Galactosyl-3-(N-acetyl-beta-D-galactosaminyl)-L-serine <=> Protein serine + (Gal)1(GalNAc)1 (rxn39617)
(Glc)1(LFuc)1(Ser/Thr)1 (cpd21708): KEGG G10981; reaction: UDP-glucose + (LFuc)1(Ser/Thr)1 <=> UDP + (Glc)1(LFuc)1(Ser/Thr)1 (rxn39947)
(Gal)1(GlcNAc)1(LFuc)1(Neu5Ac)1(Ser/Thr)1 (cpd21709): KEGG G10982; reaction: CMP-N-acetylneuraminate + (Gal)1(GlcNAc)1(LFuc)1(Ser/Thr)1 <=> CMP + (Gal)1(GlcNAc)1(LFuc)1(Neu5Ac)1(Ser/Thr)1 (rxn39939)
(Man)5(Ser/Thr)1 (cpd21710): KEGG G11055; reaction: GDP-mannose + (Man)4(Ser/Thr)1 <=> GDP + (Man)5(Ser/Thr)1 (rxn39944)
(Gal)2(GalNAc)1(GlcNAc)1(Ser/Thr)1 (cpd21711): KEGG G11136; reaction: UDP-galactose + (Gal)1(GalNAc)1(GlcNAc)1(Ser/Thr)1 <=> UDP + (Gal)2(GalNAc)1(GlcNAc)1(Ser/Thr)1 (rxn39836)
6-(alpha-D-glucosaminyl)-1D-myo-inositol (cpd21713): KEGG G12396; reaction: H2O + (GlcN)1(Ino-P)1 <=> 1,2-diacyl-sn-glycerol 3-phosphate + 6-(alpha-D-glucosaminyl)-1D-myo-inositol (rxn39735)
(GlcNAc)1(Ser/Thr)1 (cpd21714): KEGG G12573; reaction: UDP-N-acetylglucosamine + Protein serine <=> UDP + (GlcNAc)1(Ser/Thr)1 (rxn39945)
(Gal)1(GalNAc)2(GlcNAc)1(Ser/Thr)1 (cpd21715): KEGG G13023; reaction: UDP-N-acetyl-D-galactosamine + (Gal)1(GalNAc)1(GlcNAc)1(Ser/Thr)1 <=> UDP + (Gal)1(GalNAc)2(GlcNAc)1(Ser/Thr)1 (rxn39833)
(Gal)2(GlcNAc)3(S)2 (cpd21716): KEGG G13024; reaction: UDP-N-acetyl-D-galactosamine + (Gal)2(GlcNAc)2(S)2 <=> UDP + (Gal)2(GlcNAc)3(S)2 (rxn39834)
(Gal)2(GlcNAc)3(S)3 (cpd21717): KEGG G13025; reaction: UDP-N-acetyl-D-galactosamine + (Gal)2(GlcNAc)2(S)3 <=> UDP + (Gal)2(GlcNAc)3(S)3 (rxn39835)
(GlcNAc)2(Man)1(Ser/Thr)1 (cpd21720): KEGG G13028; reaction: UDP-N-acetylglucosamine + (GlcNAc)1(Man)1(Ser/Thr)1 <=> UDP + (GlcNAc)2(Man)1(Ser/Thr)1 (rxn39839)
(GlcN)1(Ino(acyl)-P)1(Man)3(EtN)2(P)2 (cpd21736): KEGG G13044; reaction: Phosphatidylethanolamine + (GlcN)1(Ino(acyl)-P)1(Man)3(EtN)1(P)1 <=> 1,2-Diacyl-sn-glycerol + (GlcN)1(Ino(acyl)-P)1(Man)3(EtN)2(P)2 (rxn39885)
(GlcNAc)4(LFuc)1(Man)3(Xyl)1(Asn)1 (cpd21741): KEGG G13056; reaction: GDP-L-fucose + (GlcNAc)4(Man)3(Xyl)1(Asn)1 <=> GDP + (GlcNAc)4(LFuc)1(Man)3(Xyl)1(Asn)1 (rxn39949)
(Gal)1(GlcNAc)2(LFuc)2(Man)3(Asn)1 (cpd21744): KEGG G13059; reaction: GDP-L-fucose + (Gal)1(GlcNAc)2(LFuc)1(Man)3(Asn)1 <=> GDP + (Gal)1(GlcNAc)2(LFuc)2(Man)3(Asn)1 (rxn39953)
(+-)-6-hydroxy-3-oxo-alpha-ionone (cpd21745): formula C13H18O3, charge 0, mass 222.0; SMILES CC(=O)/C=C/[C@]1(O)C(C)=CC(=O)CC1(C)C; InChIKey JJRYPZMXNLLZFH-GFUIURDCSA-N; synonyms (4S)-4-hydroxy-3,5,5-trimethyl-4-[(1E)-3-oxobut-1-en-1-yl]cyclohex-2-en-1-one; (4S)-4-hydroxy-3,5,5-trimethyl-4-[(1E)-3-oxobut-1-enyl]cyclohex-2-en-1-one; (6R)-dehydrovomifoliol; (6R)-6-hydroxy-3-oxo-alpha-ionone; MetaCyc --6-HYDROXY-3-OXO-ALPHA-IONONE; reaction: NAD + Vomifoliol <=> NADH + H+ + (+-)-6-hydroxy-3-oxo-alpha-ionone (rxn27443)
1-3-Diacylglycerols (cpd21750): formula C5H6O5R2, charge 0; SMILES *C(=O)OCC(O)COC(*)=O; MetaCyc 1-3-Diacylglycerols; reaction: H2O + 1-3-Diacylglycerols <=> Fatty-Acids + Monoacylglycerols (rxn22901)
1-ACYL-GLYCERONE-3-PHOSPHATE (cpd21766): formula C4H4O7PR, charge -2; SMILES *C(=O)OCC(=O)COP(=O)([O-])[O-]; MetaCyc 1-ACYL-GLYCERONE-3-PHOSPHATE; reaction: 1-ACYL-GLYCERONE-3-PHOSPHATE + Long-chain-alcohols <=> H+ + 1-alkyl-glycerone 3-phosphate + Long-Chain-Carboxylates (rxn19138)
1-carboxycyclohexanoyl-CoA (cpd21774): formula C29H41N7O19P3S, charge -5, mass 921.0; SMILES CC(C)(COP(=O)([O-])OP(=O)([O-])OC[C@H]1O[C@@H](n2cnc3c(N)ncnc32)[C@H](O)[C@@H]1OP(=O)([O-])[O-])[C@@H](O)C(=O)NCCC(=O)NCCSC(=O)C1CCC(C(=O)[O-])CC1; InChIKey UJHYDTBZLMASAV-AZKLLKNGSA-I; synonyms 4-carboxycyclohexanoyl-CoA; MetaCyc 1-CARBOXYCYCLOHEXANOYL-COA
1,1,3-propanetricarboxylic acid, 3-amino- (cpd21775): formula C6H7NO6, charge -2, mass 191.0; SMILES [NH3+]C(CC(C(=O)[O-])C(=O)[O-])C(=O)[O-]; InChIKey UHBYWPGGCSDKFX-UHFFFAOYSA-L; synonyms 4-carboxyglutamate; 4-carboxyglutamic acid; MetaCyc 1-CARBOXYGLUTAMIC_ACID
1-ethyladenine (cpd21777): formula C7H10N5, charge 1, mass 163.0; SMILES CCn1cnc2[nH]cnc2c1=[NH2+]; InChIKey OWKBVCFUBQHCRK-UHFFFAOYSA-O; synonyms N1-ethyladenine; MetaCyc 1-ETHYLADENINE; reaction: O2 + 2-Oxoglutarate + 1-ethyladenine => CO2 + Succinate + H+ + Acetaldehyde + Adenine (rxn26487)
1-Lysophosphatidates (cpd21780): formula C4H6O7PR, charge -2; SMILES *C(=O)O[C@H](CO)COP(=O)([O-])[O-]; MetaCyc 1-Lysophosphatidates; reaction: 1-Lysophosphatidates + ACYL-COA <=> CoA + L-PHOSPHATIDATE (rxn17382)
1-O-ALKYL-2-ACETYL-3-ACYL-SN-GLYCEROL (cpd21781): formula C7H10O5R2, charge 0; SMILES *COC[C@H](COC(*)=O)OC(C)=O; synonyms a 2-acetyl-3-acyl-1-O-alkyl-sn-glycerol; MetaCyc 1-O-ALKYL-2-ACETYL-3-ACYL-SN-GLYCEROL; reaction: 1-Alkyl-2-acetyl-sn-glycerol + ACYL-COA <=> CoA + 1-O-ALKYL-2-ACETYL-3-ACYL-SN-GLYCEROL (rxn17453)
1-RADYL-2-ACYL-SN-GLYCERO-3-PHOSPHOLIPID (cpd21786): formula C3H6O6PR2, charge -1; SMILES *OC[C@@H](O)COP(=O)([O-])O*; synonyms a 1-organyl-2-lyso-sn-glycero-3-phospholipid; a 1-radyl-2-acyl-sn-glycero-3-phospholipid; MetaCyc 1-RADYL-2-ACYL-SN-GLYCERO-3-PHOSPHOLIPID; reaction: 1-RADYL-2-ACYL-SN-GLYCERO-3-PHOSPHOLIPID + Alkyl-acetyl-glycero-phosphocholines <=> 1-Radyl-2-acetyl-sn-glycero-3-phospholipid + 1-Alkyl-sn-glycero-3-phosphocholines (rxn17460)
10-Formyldihydrofolates (cpd21787): formula C20H19N7O7, charge -2, mass 471.0; SMILES Nc1nc2c(c(=O)[nH]1)N=C(CN(C=O)c1ccc(C(=O)N[C@@H](CCC(=O)[O-])C(=O)[O-])cc1)CN2; InChIKey UXFQDXABPXWSTK-ZDUSSCGKSA-L; MetaCyc 10-Formyldihydrofolates; reaction: ATP + Formate + Dihydrofolate <=> ADP + Phosphate + 10-Formyldihydrofolates (rxn19715)
1,12-diaminooctane (cpd21794): formula C12H30N2, charge 2, mass 200.0; SMILES [NH3+]CCCCCCCCCCCC[NH3+]; InChIKey QFTYSVGGYOXFRQ-UHFFFAOYSA-P; MetaCyc 112-DIAMINOOCTANE
12-DIACYL-3-3-ETCETERA-GLYCEROL (cpd21797): formula C22H32NO18R2, charge -1; SMILES *C(=O)OC[C@H](CO[C@@H]1O[C@H](CO)[C@H](O)[C@H](O[C@]2(C(=O)[O-])C[C@H](O)[C@@H](NC(C)=O)[C@H]([C@H](O)[C@H](O)CO)O2)[C@H]1O)OC(*)=O; synonyms a 1,2-diacyl-3-[3-(N-acetyl-alpha-D-neuraminyl)-beta-D-galactosyl]-sn-glycerol; MetaCyc 12-DIACYL-3-3-ETCETERA-GLYCEROL; reaction: CMP-N-acetylneuraminate + D-Galactosyl-12-diacyl-glycerols <=> CMP + H+ + 12-DIACYL-3-3-ETCETERA-GLYCEROL (rxn17634)
12-DIACYL-3-O-ALPHA-D-GLUCOPYRANOSYL- (cpd21798): formula C11H16O10R2, charge 0; SMILES *C(=O)OC[C@H](CO[C@H]1O[C@H](CO)[C@@H](O)[C@H](O)[C@H]1O)OC(*)=O; MetaCyc 12-DIACYL-3-O-ALPHA-D-GLUCOPYRANOSYL-; reaction: 12-DIACYL-3-O-ALPHA-D-GLUCOPYRANOSYL- + UDP-GLUCOSE <=> UDP + H+ + 12-DIACYL-3-O-ALPHA-D-GLUCOPYRANOSYL1 (rxn17561)
12-Hydroxyjasmonate-Sulfates (cpd21801): formula C12H16O7S, charge -2, mass 290.0; SMILES O=C([O-])CC1CCC(=O)C1C/C=C\CCOS(=O)(=O)[O-]; InChIKey MLUJBNROAVANKK-UPHRSURJSA-L; synonyms a 12-OHJA sulfate; a 12-hydroxy-JA sulfate; a 12-hydroxyjasmonate sulfate; a 12-hydroxyjasmonic acid sulfate; a 12-sulfojasmonate; a SO4-hydroxy-JA; {3-oxo-2-[(2Z)-5-(sulfonatooxy)pent-2-en-1-yl]cyclopentyl}acetate; MetaCyc 12-Hydroxyjasmonate-Sulfates; ChEBI 136811; reaction: 3-phosphoadenylylsulfate + 12-Hydroxyjasmonates <=> Adenosine 3-5-bisphosphate + H+ + 12-Hydroxyjasmonate-Sulfates (rxn20924)
12-apo-Carotenals (cpd21803): formula C14H17OR, charge 0; SMILES */C(C)=C/C=C/C(C)=C/C=C/C=C(\C)C=O; MetaCyc 12-apo-Carotenals; reaction: O2 + 9-cis-Epoxycarotenoids <=> Xanthoxin + 12-apo-Carotenals (rxn24539)
1,3-dibromopropan-2-one (cpd21805): formula C3H4Br2O, charge 0, mass 216.0; SMILES O=C(CBr)CBr; InChIKey LQQKDSXCDXHLLF-UHFFFAOYSA-N; MetaCyc 13-DIBROMOPROPAN-2-ONE